Curated chemical-gene interactions, Comparative Toxicogenomics Database
Organism: Rattus norvegicus

The compound results in increased expression of mRNA:
- Ccl2, Cd14, Cd44, Cdkn1a, Cp, Ctss, Ednrb, Eprs1, F3, Fcgr2b, Gadd45a, Gadd45b, Gadd45g, Hmox1, Icam1, Il1b, Myc, Nbn, Plagl1, Plat, Plaur, Ppp1r15a, Rassf1, S100a8, S100a9, Sele, Serpine1, Spon1, Tfpi2, Thbd, Thbs1, Timp1, Tpd52l1, Vcam1, Vwf (PMID 20624997)

The compound results in decreased expression of mRNA:
- Aif1, Ak1, Apln, Cdkn3, Esm1, Gas7, Inha, Tuba1b, Tuba4a, Tubb4b, Tubb5, Tubg1, Vegfa (PMID 20624997)
- Npy (PMID 1671012)

The compound results in increased cleavage of protein:
- Casp3 (PMID 20624997)

The compound results in decreased susceptibility to protein:
- Ngf (PMID 9524088)

Interactions in context:
- ABCB1 protein results in decreased susceptibility to the compound (PMID 11455017)
- ABCB1B protein results in increased secretion of the compound (PMID 12235267)
- ABCC1 protein results in decreased susceptibility to the compound (PMID 11455017)
- ABCC2 protein results in decreased susceptibility to the compound (PMID 11455017)
- GSTP1 protein results in decreased susceptibility to the compound (PMID 11455017)

Effects on cell and tissue processes:
- the compound results in increased apoptotic process, in Hepatocytes, Cell Line, Tumor (PMID 15258469)
- the compound results in decreased axo-dendritic transport, in Hypoglossal Nerve (PMID 54262)
- the compound results in decreased calcium-mediated signaling, in Mast Cells (PMID 1722415)
- [Tamoxifen co-treated with the compound] results in decreased cell cycle, in Prostate, Cell Line, Tumor (PMID 7753712)
- [Tamoxifen co-treated with the compound] results in increased cell death, in Prostate, Cell Line, Tumor (PMID 7753712)
- the compound inhibits the reaction [p-Methoxy-N-methylphenethylamine results in increased histamine secretion mediated by immunoglobulin], in Mast Cells (PMID 1722415)
- the compound promotes the reaction [[aminochrome 1 co-treated with Dicumarol] results in increased positive regulation of cell death], in Substantia Nigra, Cell Line (PMID 21427056)
- the compound promotes the reaction [aminochrome 1 results in increased positive regulation of cell death], in Substantia Nigra, Cell Line (PMID 21427056)
- [Ketoconazole results in decreased xenobiotic transmembrane transport] which results in decreased export of the compound, in Hepatocytes, Cells, Cultured (PMID 17174077)

Compound: Vinblastine (MeSH D014747)
